A compound

Properties
  Formula: C13H25NO2S2
  Exact mass: 291.1327
  Mol weight: 291.48

Name of this compound: S-(3-Methylbutanoyl)-dihydrolipoamide
KEGG compound C05119

Cross-references
  PubChem: 7543
  NIKKAJI: J2.754.735D
